FBXO7: innate immunity interactions
Curated in InnateDB. Organism: Homo sapiens.

- CUL1 physically associates with FBXO7 (physical association). anti tag coimmunoprecipitation, epithelial cell, embryonic kidney cell line, PMID 21145461